Relations of Homo sapiens ZBTB25 in Comparative Toxicogenomics Database, through Pathway Commons
This database curates links between chemicals and genes. Its gene-to-gene pairs are inferred by rule, often only because both genes are linked to the same chemical, so the cited papers may not show a direct effect.

ZBTB25 is affected by Arsenic [PMID 18414638, 25304211]; CGP 52608 [PMID 28238834]; N(alpha)-methyl-L-tryptophan [PMID 31054353]; Resveratrol [PMID 23557933]; acrylamide [PMID 32763439]; bisphenol A [PMID 21786754, 22574217, 25181051, 31601247]; cobalt dichloride [PMID 19376846]; cyclosporin A [PMID 25562108]; doxorubicin [PMID 29803840]; fulvestrant [PMID 31601247]; hydrogen peroxide [PMID 18951874]; leflunomide [PMID 28988120]; paracetamol [PMID 22230336, 33387578]; sunitinib [PMID 31533062]; theophylline [PMID 18951874]; valproic acid [PMID 25979313, 29154799].
ZBTB25 is in a complex with RORA.